A biosynthetic gene cluster
Organism: Aspergillus steynii (NCBI taxon 306088)
Biosynthetic class: NRPS, Type I; PKS
Locus: MG701897.1, positions 1-23671
Annotation: completeness unknown, quality questionable.

Genes, in cluster order
AUS29501.1 (492 aa, - strand): halogenase. predicted role: biosynthetic, additional; domains Trp_halogenase

References: PMID 29324288

This cluster makes ochratoxin A (MIBiG BGC0002608).

Compounds
ochratoxin A: SMILES C[C@@H]1CC2=C(C=C(C(=C2C(=O)O1)O)C(=O)N[C@@H](CC3=CC=CC=C3)C(=O)O)Cl; database ids npatlas:NPA016066